Possible Homo sapiens genes, matched automatically to the figure's text: GADD45G, CDC25B, MAPK1, MAPK3, MAPK11, MAPK12, MAPK13, MAPK14, MAPK8, MAPK9, MAPK10, CRK, AIMP2, GRAP2, AHSA1, POLDIP2, DPYSL2, TUBD1, TUBE1, TUBA1A, TUBA1B, TUBA1C, TUBA3C, TUBA3D, TUBA3E, TUBA4A, TUBA8, TUBAL3, TUBB, TUBB1, TUBB2A, TUBB2B, TUBB3, TUBB4A, TUBB4B, TUBB6, TUBG1, TUBG2

Caption: Figure
Paper: The GADD45G/p38 MAPK/CDC25B signaling pathway enhances neurite outgrowth by promoting microtubule polymerization. Yoshitaka Kase, et al. iScience. 2022 Apr 15;25(4):104089. PMC9042895, AF1
Pathway figure: GADD45G/p38 MAPK/CDC25B signaling pathway enhances neurite outgrowth by promoting microtubule polymerization
